Organism: Shewanella amazonensis (strain ATCC BAA-1098 / SB2B)

Sub-pathway: CoA from (R)-pantothenate
Step 1 of 5: Pantothenate kinase, gene coaA (Sama_0198), UniProt A1S203, EC 2.7.1.33
  (R)-pantothenate + ATP = (R)-4'-phosphopantothenate + ADP + H(+) [RHEA:16373]
  Location: Cytoplasm
  Evidence for the pathway: by sequence model

Pathway: coenzyme A biosynthesis (cofactor biosynthesis) in Shewanella amazonensis (strain ATCC BAA-1098 / SB2B).
